A KEGG ortholog group

Pathways
* Antigen processing and presentation (map04612)
* Graft-versus-host disease (map05332)

Functional classification
* KEGG Orthology (KO) > Brite Hierarchies > Protein families: signaling and cellular processes > CD molecules
* CD molecules > Proteins

This ortholog is killer cell immunoglobulin-like receptor 2DL1/2/3.
KEGG ortholog K07981
Symbol: KIR2DL1_2_3, CD158A_B

Genes in model organisms
* Homo sapiens (human): KIR2DL1, KIR2DL2, KIR2DL3

References
* Colonna M and Samaridis J. Cloning of immunoglobulin-superfamily members associated with HLA-C and HLA-B recognition by human natural killer cells. Science 268:405-8 (1995) PMID:7716543
* Campbell KS and Purdy AK. Structure/function of human killer cell immunoglobulin-like receptors: lessons from polymorphisms, evolution, crystal structures and mutations. Immunology 132:315-25 (2011) doi:10.1111/j.1365-2567.2010.03398.x
